EC 6.2.1.75: indoleacetate-CoA ligase (BRENDA)

Schuehle, K.; Nies, J.; Heider, J. An indoleacetate-CoA ligase and a phenylsuccinyl-CoA transferase involved in anaerobic metabolism of auxin (2016), Environ. Microbiol., 18, 3120-3132 .
Organisms: Aromatoleum aromaticum
Natural substrates and products: ATP + (indol-3-yl)acetate + CoA -> AMP + diphosphate + (indol-3-yl)acetyl-CoA
Substrates and products: ATP + (indol-3-yl)acetate + CoA -> AMP + diphosphate + (indol-3-yl)acetyl-CoA (100% activity); ATP + 2-methyl-indole-3-acetate + CoA -> ? (6.3% activity compared to (indol-3-yl)acetate); ATP + 2-naphthyl acetate + CoA -> ? (124% activity compared to (indol-3-yl)acetate); ATP + 4-hydroxyphenyl acetate + CoA -> ? (12% activity compared to (indol-3-yl)acetate); ATP + indolepropionate + CoA -> ? (2.9% activity compared to (indol-3-yl)acetate); ATP + phenyl acetate + CoA -> ? (20% activity compared to (indol-3-yl)acetate); no activity with phenyl succinate, benzyl malonate, succinate, benzyl succinate, indole-3-carboxylate, indolebutyrate or L-tryptophan
Inhibitors (-): (indol-3-yl)acetate (substrate inhibition); 2,4-dichlorophenoxyacetate; 2-naphthyl acetate (substrate inhibition)
Ki: 3.9 mM for (indol-3-yl)acetate (pH and temperature not specified in the publication); 6.5 mM for 2-naphthyl acetate (pH and temperature not specified in the publication)
IC50: 1.6 mM for 2,4-dichlorophenoxyacetate (pH and temperature not specified in the publication)
KM: 0.035 mM for (indol-3-yl)acetate (pH and temperature not specified in the publication); 0.097 mM for 2-naphthyl acetate (pH and temperature not specified in the publication); 0.42 mM for phenyl acetate (pH and temperature not specified in the publication)
kcat: 0.48 s-1 for phenyl acetate (pH and temperature not specified in the publication); 4.3 s-1 for (indol-3-yl)acetate (pH and temperature not specified in the publication); 4.7 s-1 for 2-naphthyl acetate (pH and temperature not specified in the publication)
kcat/KM: 1 mM-1 s-1 for phenyl acetate (pH and temperature not specified in the publication); 48 mM-1 s-1 for 2-naphthyl acetate (pH and temperature not specified in the publication); 123 mM-1 s-1 for (indol-3-yl)acetate (pH and temperature not specified in the publication)
Subunits: monomer (1 * 55000, SDS-PAGE); monomer (1 * 57000, calculated from amino acid sequence)
Cloning: expressed in Escherichia coli DH5alpha cells
Purification: Strep-tag affinity column chromatography
Names used: iaaB